Trmt2b (MGI:MGI:2442530)
Organism: Mus musculus
Type: Gene Ontology causal activity model

Other statements:
- Trmt2b (located in mitochondrion) [high throughput direct assay: PMID 18614015]